Salmonella enterica serotype O:9,46,27 O antigen biosynthesis (MetaCyc pathway; reactions matched in BKMS-react)

- undecaprenyl-phosphate galactose phosphotransferase (EC 2.7.8.6): UDP-alpha-D-galactose + undecaprenyl phosphate = UMP + alpha-D-galactosyl-diphosphoundecaprenol
   note: natural substrates
   ids: KEGG R01535; MetaCyc 2.7.8.6-RXN; BRENDA BR48094
-  (EC 2.4.1); GDP-mannose:alpha-L-Rha-(1->3)-alpha-D-Gal-PP-Und alpha-1,4-mannosyltransferase (EC 2.4.1.378): GDP-alpha-D-mannose + alpha-L-Rha-(1->3)-alpha-D-Gal-PP-Und = GDP + alpha-D-Man-(1->4)-alpha-L-Rha-(1->3)-alpha-D-Gal-PP-Und
   note: natural substrates
   ids: KEGG R08858; MetaCyc RXN-21843; BRENDA BR53235
- GDP-Man:alpha-L-Rha-(1->3)-alpha-D-Gal-PP-Und beta-1,4-mannosyltransferase (EC 2.4.1.383): GDP-alpha-D-mannose + alpha-L-Rha-(1->3)-alpha-D-Gal-PP-Und = GDP + beta-D-Man-(1->4)-alpha-L-Rha-(1->3)-alpha-D-Gal-PP-Und
   note: natural substrates
   ids: MetaCyc RXN-21852; BRENDA BR53240
-  (EC 2.4.1); dTDP-Rha:alpha-D-Gal-diphosphoundecaprenol alpha-1,3-rhamnosyltransferase (EC 2.4.1.377): dTDP-beta-L-rhamnose + alpha-D-galactosyl-diphospho-ditrans,octacis-undecaprenol = dTDP + alpha-L-Rha-(1->3)-alpha-D-Gal-PP-Und
   note: natural substrates
   ids: KEGG R08857; MetaCyc RXN-21844; BRENDA BR53234
- CDP-abequose:alpha-D-Man-(1->4)-alpha-L-Rha-(1->3)-alpha-D-Gal-PP-Und alpha-1,3-abequosyltransferase (EC 2.4.1.60): CDP-alpha-D-tyvelose + alpha-D-Man--(1rarr4)-alpha-L-Rha-(1rarr3)-alpha-D-Gal-PP-Und = alpha-D-Tyv-(1rarr3)-alpha-D-Man-(1rarr4)-alpha-L-Rha-(1rarr3)-alpha-D-Gal-PP-Und + CDP + H+
   note: natural substrates
   ids: MetaCyc RXN-21851
- CDP-abequose:alpha-D-Man-(1->4)-alpha-L-Rha-(1->3)-alpha-D-Gal-PP-Und alpha-1,3-abequosyltransferase (EC 2.4.1.60): CDP-alpha-D-tyvelose + beta-D-Man--(1rarr4)-alpha-L-Rha-(1rarr3)-alpha-D-Gal-PP-Und = alpha-D-Tyv-(1rarr3)-beta-D-Man-(1rarr4)-alpha-L-Rha-(1rarr3)-alpha-D-Gal-PP-Und + CDP + H+
   note: natural substrates
   ids: MetaCyc RXN-21853
-  (EC 2.4.99): alpha-D-Tyv-(1rarr3)-alpha-D-Man-(1rarr4)-alpha-L-Rha-(1rarr3)-alpha-D-Gal-PP-Und + alpha-D-Tyv-(1rarr3)-beta-D-Man-(1rarr4)-alpha-L-Rha-(1rarr3)-alpha-D-Gal-PP-Und = Salmonella enterica serotype O:9,O:46,O:27 O antigen + di-trans,octa-cis-undecaprenyl diphosphate + H+
   note: natural substrates, protein
   ids: MetaCyc RXN-22035
- no enzyme assigned: alpha-D-Tyv-(1rarr3)-alpha-D-Man-(1rarr4)-alpha-L-Rha-(1rarr3)-alpha-D-Gal-PP-Und + H+ = alpha-D-Tyv-(1rarr3)-alpha-D-Man-(1rarr4)-alpha-L-Rha-(1rarr3)-alpha-D-Gal-PP-Und + H+
   note: natural substrates
   ids: MetaCyc TRANS-RXN-433
- no enzyme assigned: alpha-D-Tyv-(1rarr3)-beta-D-Man-(1rarr4)-alpha-L-Rha-(1rarr3)-alpha-D-Gal-PP-Und + H+ = alpha-D-Tyv-(1rarr3)-beta-D-Man-(1rarr4)-alpha-L-Rha-(1rarr3)-alpha-D-Gal-PP-Und + H+
   note: natural substrates
   ids: MetaCyc TRANS-RXN-434
Gene names in square brackets are Swiss-Prot proteins with that EC number.